MNXR131589: putrescine carbamoyltransferase

Reaction: arsenate + N-carbamoylputrescine = putrescine + Carbamoyl arsenate
Not balanced or not checked.
Compounds:
- arsenate (MNXM1137656; chebi:48597), HAsO4, charge -2, SMILES [H]O[As](=O)([O-])[O-]
- N-carbamoylputrescine (MNXM1243; chebi:58318), C5H14N3O, charge 1, SMILES NC(=O)NCCCC[NH3+]
- putrescine (MNXM118; chebi:326268), C4H14N2, charge 2, SMILES [NH3+]CCCC[NH3+]
- Carbamoyl arsenate (MNXM164660; sabiorkM:23167)
EC numbers: 2.1.3.6 (putrescine carbamoyltransferase)

The same reaction in each source database:
- SABIO-RK 12911: N-Carbamoylputrescine + Arsenate = Putrescine + Carbamoyl arsenate
